The KYN pathway of the tryptophan metabolism
Kynurenines, neurodegeneration and Alzheimer’s disease. Zsigmond Tamas Kincses, et al. J Cell Mol Med. 2010 Aug;14(8):2045-2054. PMC3822995, Fig 3

The KYN pathway of the tryptophan metabolism. International Classification Number of the depicted enzymes: tryptophan 2,3-dioxygenase: EC 1.13.11.11; formamidase: EC 3.5.1.9; kynurenine-3-hydroxylase: EC 1.14.13.9; kynurenine aminotransferase: EC 2.6.1.7; kynureninase: EC 3.7.1.3; 3-hydroxyanthranilic acid oxidase: EC 1.13.11.6; quinolinic phosphoribosyltransferase: EC 2.4.2.19.
